PPP2R2C (protein phosphatase 2, regulatory subunit B, gamma)
Signalling relations curated in SPIKE. Organism: Homo sapiens.

Member of: PPP2 (family); PP2A-R (family)
Upstream: MDM2 inhibits (-) PPP2R2C by ubiquitination [Shouse 2011, PMID 21460856]